Pentobarbital
Morone americana, Comparative Toxicogenomics Database, MeSH D010424

Interactions in context:
- GABRG2 protein affects the susceptibility to Pentobarbital (PMID 12106692)
- Pentobarbital promotes the reaction [gamma-Aminobutyric Acid results in increased activity of [GABRR1 protein binds to GABRG2 protein]] (PMID 12106692)
